Caption: Diagram depicting the pathway of anthocyanin biosynthesis in P. ternata. The genes and metabolites in red are the key agencies leading to the color formation in corms of P. ternata.
Paper: Integrative Analysis of Metabolomic and Transcriptomic Data Reveals the Mechanism of Color Formation in Corms of Pinellia ternata. Rong Xu, et al. Int J Mol Sci. 2023 May;24(9). PMC10178707, F6
Pathway figure: Diagram depicting the pathway of anthocyanin biosynthesis in P
